Curated chemical-gene interactions, Comparative Toxicogenomics Database
Organism: Cavia porcellus

Interactions in context:
- the compound analog binds to and results in decreased activity of TRPV1 protein (PMID 12922928)

Compound: iodoresiniferatoxin (MeSH C468130)
